(E)-alk-1-en-1-SO-peroxol (cpd39631) in ModelSEED biochemistry

formula C2H3ORS, charge 0; SMILES */C=C/SO

Synonyms: (E)-1-alkenylsulfenate; (E)-S-alk-1-en-1-ylthiohydroperoxide

MetaCyc E-1-Alkenylsulfenate; ChEBI 183056

Consumed in:
- (E)-alk-1-en-1-SO-peroxol <=> Thiopropanal S-oxide (rxn56694)
- H+ + (E)-alk-1-en-1-SO-peroxol <=> (Z)-alkanethial oxide (rxn59764)